sodium arsenite (part 56 of 66)
Homo sapiens, Comparative Toxicogenomics Database, MeSH C017947

- IRS1 protein affects the reaction [MIR191 mRNA affects the reaction [[[INS protein co-treated with sodium arsenite] affects glucose metabolic process] which results in decreased metabolism of Glucose]], in Fetus, Hepatocytes, Cell Line (PMID 33743404)
- MIR191 mRNA affects the reaction [[[INS protein co-treated with sodium arsenite] affects glucose metabolic process] which results in decreased metabolism of Glucose], in Fetus, Hepatocytes, Cell Line (PMID 33743404)
- sodium arsenite affects glucose metabolic process, in Hep G2 Cells (PMID 23052196, 24866292)
- sodium arsenite affects glutamine metabolic process, in Urothelium, Cell Line, Transformed (PMID 33781819)
- [sodium arsenite affects glutamine metabolic process] which results in increased metabolism of Glutamine, in Urothelium, Cell Line, Transformed (PMID 33781819)
- 2-(2-amino-3-methoxyphenyl)-4H-1-benzopyran-4-one inhibits the reaction [sodium arsenite results in increased glutathione biosynthetic process], in Hepatocytes, Cell Line (PMID 25201354)
- 2-tert-butylhydroquinone affects the reaction [sodium arsenite results in decreased glutathione biosynthetic process], in Cell Line (PMID 24970285)
- Buthionine Sulfoximine inhibits the reaction [sodium arsenite results in increased glutathione biosynthetic process], in HL-60 Cells (PMID 30125548)
- delphinidin inhibits the reaction [sodium arsenite results in increased glutathione biosynthetic process], in HL-60 Cells (PMID 30125548)
- SB 203580 inhibits the reaction [sodium arsenite results in increased glutathione biosynthetic process], in Hepatocytes, Cell Line (PMID 25201354)
- sodium arsenite affects glutathione biosynthetic process, in Keratinocytes, Cell Line (PMID 30654086)
- sodium arsenite results in decreased glutathione biosynthetic process, in Cell Line (PMID 24970285)
- sodium arsenite results in decreased glutathione biosynthetic process, in Hep G2 Cells (PMID 24535192)
- sodium arsenite results in increased glutathione biosynthetic process, in Hepatocytes, Cell Line (PMID 25201354)
- sodium arsenite results in increased glutathione biosynthetic process, in HL-60 Cells (PMID 30125548)
- sodium arsenite results in increased glutathione biosynthetic process, in Keratinocytes, Cell Line (PMID 29207610)
- sodium arsenite affects glutathione catabolic process, in Adipose Tissue, Mesenchymal Stem Cells, Cell Line (PMID 37956786)
- protocatechualdehyde inhibits the reaction [[sodium arsenite results in increased glutathione transferase activity] which results in increased glutathione derivative biosynthetic process], in Erythrocytes (PMID 29732668)
- sodium arsenite results in increased glutathione derivative biosynthetic process, in HEK293 Cells (PMID 24391030)
- [sodium arsenite results in increased glutathione transferase activity] which results in increased glutathione derivative biosynthetic process, in Erythrocytes (PMID 29732668)
- SPDL1 protein promotes the reaction [sodium arsenite results in increased glutathione derivative biosynthetic process], in HEK293 Cells (PMID 24391030)
- 2-tert-butylhydroquinone inhibits the reaction [sodium arsenite affects glutathione metabolic process], in Bronchi, Epithelial Cells, Cell Line, Transformed (PMID 27774770)
- 2-tert-butylhydroquinone inhibits the reaction [[sodium arsenite affects glutathione metabolic process] which results in decreased abundance of Glutathione], in Bronchi, Epithelial Cells, Cell Line, Transformed (PMID 27774770)
- 3-(4-methylphenylsulfonyl)-2-propenenitrile inhibits the reaction [[sodium arsenite affects glutathione metabolic process] which results in decreased abundance of Glutathione], in HeLa Cells, Intracellular Space (PMID 35298964)
- Acetylcysteine inhibits the reaction [sodium arsenite affects glutathione metabolic process], in Kidney Tubules, Proximal, Epithelial Cells, Cell Line (PMID 24961358)
- Acetylcysteine inhibits the reaction [sodium arsenite affects glutathione metabolic process], in Bronchi, Epithelial Cells, Cell Line, Transformed (PMID 27774770)
- Acetylcysteine inhibits the reaction [[sodium arsenite affects glutathione metabolic process] which results in decreased abundance of Glutathione], in Bronchi, Epithelial Cells, Cell Line, Transformed (PMID 27774770)
- Buthionine Sulfoximine inhibits the reaction [[[sodium arsenite results in increased abundance of arsenite] which affects glutathione metabolic process] which results in increased abundance of Glutathione], in Neural Stem Cells (PMID 31272005)
- Buthionine Sulfoximine promotes the reaction [[sodium arsenite affects glutathione metabolic process] which results in decreased abundance of Glutathione], in HeLa Cells, Intracellular Space (PMID 35298964)
- [[Cadmium Chloride results in increased abundance of Cadmium] co-treated with [Mercuric Chloride results in increased abundance of Mercury]] promotes the reaction [[[sodium arsenite results in increased abundance of Arsenic] which affects glutathione metabolic process] which results in decreased abundance of Glutathione], in Hep G2 Cells, Intracellular Space (PMID 33497711)
- ferrostatin-1 inhibits the reaction [[sodium arsenite affects glutathione metabolic process] which results in decreased abundance of Glutathione], in Fetus, Hepatocytes, Cell Line (PMID 32593899)
- ferrostatin-1 inhibits the reaction [[[sodium arsenite results in increased abundance of Arsenic] which affects glutathione metabolic process] which results in decreased abundance of Glutathione], in Kidney, Cell Line, Transformed (PMID 37879473)
- [HRAS protein mutant form results in increased susceptibility to sodium arsenite] which affects glutathione metabolic process, in Urinary Bladder, Epithelium, Cells, Cultured (PMID 25199681)
- MFN2 protein affects the reaction [[sodium arsenite affects glutathione metabolic process] which results in decreased abundance of Glutathione], in Fetus, Hepatocytes, Cell Line (PMID 32593899)
- monoisoamyl-2,3-dimercaptosuccinate inhibits the reaction [[sodium arsenite affects glutathione metabolic process] which results in decreased abundance of Glutathione], in Epithelial Cells, Cell Line, Tumor (PMID 32474354)
- monoisoamyl-2,3-dimercaptosuccinate promotes the reaction [sodium arsenite affects glutathione metabolic process], in Keratinocytes, Cell Line (PMID 23681673)
- monoisoamyl-2,3-dimercaptosuccinate promotes the reaction [[sodium arsenite affects glutathione metabolic process] which results in increased abundance of Glutathione], in Keratinocytes, Cell Line (PMID 23681673)
- NFE2L2 protein inhibits the reaction [sodium arsenite affects glutathione metabolic process], in Bronchi, Epithelial Cells, Cell Line, Transformed (PMID 27774770)
- NFE2L2 protein inhibits the reaction [[sodium arsenite affects glutathione metabolic process] which results in decreased abundance of Glutathione], in Bronchi, Epithelial Cells, Cell Line, Transformed (PMID 27774770)
- protocatechualdehyde inhibits the reaction [sodium arsenite results in increased glutathione metabolic process], in Erythrocytes (PMID 29732668)
- protocatechualdehyde inhibits the reaction [[sodium arsenite results in increased glutathione metabolic process] which results in decreased abundance of Glutathione], in Erythrocytes (PMID 29732668)
- Rosiglitazone inhibits the reaction [[sodium arsenite affects glutathione metabolic process] which results in decreased abundance of Glutathione], in Fetus, Hepatocytes, Cell Line (PMID 32593899)
- salvianolic acid A inhibits the reaction [[[sodium arsenite results in increased abundance of Arsenic] which affects glutathione metabolic process] which results in decreased abundance of Glutathione], in Kidney, Cell Line, Transformed (PMID 37879473)
- sodium arsenite affects glutathione metabolic process, in Urinary Bladder, Epithelium, Cells, Cultured (PMID 25199681)
- sodium arsenite affects glutathione metabolic process, in Kidney Tubules, Proximal, Epithelial Cells, Cell Line (PMID 24961358)
- sodium arsenite affects glutathione metabolic process, in HEK293 Cells (PMID 24391030)
- sodium arsenite affects glutathione metabolic process, in Keratinocytes, Cell Line (PMID 23681673)
- sodium arsenite affects glutathione metabolic process, in Lung, Cell Line, Tumor (PMID 24004876)
- sodium arsenite affects glutathione metabolic process, in Bronchi, Epithelial Cells, Cell Line, Transformed (PMID 27774770)
- sodium arsenite affects glutathione metabolic process, in HaCaT Cells (PMID 31004932)
- sodium arsenite affects glutathione metabolic process, in Epithelial Cells, Cell Line, Tumor (PMID 32474354)
- sodium arsenite affects glutathione metabolic process, in Fetus, Hepatocytes, Cell Line (PMID 32593899)
- sodium arsenite affects glutathione metabolic process, in HeLa Cells, Intracellular Space (PMID 35298964)
- [sodium arsenite affects glutathione metabolic process] which results in decreased abundance of Glutathione, in Lung, Cell Line, Tumor (PMID 24004876)
- [sodium arsenite affects glutathione metabolic process] which results in decreased abundance of Glutathione, in Bronchi, Epithelial Cells, Cell Line, Transformed (PMID 27774770)
- [sodium arsenite affects glutathione metabolic process] which results in decreased abundance of Glutathione, in Epithelial Cells, Cell Line, Tumor (PMID 32474354)
- [sodium arsenite affects glutathione metabolic process] which results in decreased abundance of Glutathione, in Fetus, Hepatocytes, Cell Line (PMID 32593899)
- [sodium arsenite affects glutathione metabolic process] which results in decreased abundance of Glutathione, in HeLa Cells, Intracellular Space (PMID 35298964)
- [sodium arsenite affects glutathione metabolic process] which results in increased abundance of Glutathione, in HEK293 Cells (PMID 24391030)
- [sodium arsenite affects glutathione metabolic process] which results in increased abundance of Glutathione, in Keratinocytes, Cell Line (PMID 23681673)
- [sodium arsenite affects glutathione metabolic process] which results in increased abundance of Glutathione, in HaCaT Cells (PMID 31004932)
- [sodium arsenite co-treated with Acetylcysteine] affects glutathione metabolic process, in HaCaT Cells (PMID 31004932)
- [[sodium arsenite co-treated with Acetylcysteine] affects glutathione metabolic process] which results in increased abundance of Glutathione, in HaCaT Cells (PMID 31004932)
- [sodium arsenite results in increased abundance of Arsenic] which affects glutathione metabolic process, in Hep G2 Cells, Intracellular Space (PMID 33497711)
- [sodium arsenite results in increased abundance of Arsenic] which affects glutathione metabolic process, in Kidney, Cell Line, Transformed (PMID 37879473)
- [[sodium arsenite results in increased abundance of Arsenic] which affects glutathione metabolic process] which results in decreased abundance of Glutathione, in Hep G2 Cells, Intracellular Space (PMID 33497711)
- [[sodium arsenite results in increased abundance of Arsenic] which affects glutathione metabolic process] which results in decreased abundance of Glutathione, in Kidney, Cell Line, Transformed (PMID 37879473)
- [sodium arsenite results in increased abundance of arsenite] which affects glutathione metabolic process, in Neural Stem Cells (PMID 31272005)
- [[sodium arsenite results in increased abundance of arsenite] which affects glutathione metabolic process] which results in increased abundance of Glutathione, in Neural Stem Cells (PMID 31272005)
- sodium arsenite results in increased glutathione metabolic process, in Hep G2 Cells (PMID 26535918)
- sodium arsenite results in increased glutathione metabolic process, in Erythrocytes (PMID 29732668)
- [sodium arsenite results in increased glutathione metabolic process] which results in decreased abundance of Glutathione, in Hep G2 Cells (PMID 26535918)
- [sodium arsenite results in increased glutathione metabolic process] which results in decreased abundance of Glutathione, in Erythrocytes (PMID 29732668)
- SPDL1 protein promotes the reaction [sodium arsenite affects glutathione metabolic process], in HEK293 Cells (PMID 24391030)
- SPDL1 protein promotes the reaction [[sodium arsenite affects glutathione metabolic process] which results in increased abundance of Glutathione], in HEK293 Cells (PMID 24391030)
- sulforaphane inhibits the reaction [sodium arsenite affects glutathione metabolic process], in Bronchi, Epithelial Cells, Cell Line, Transformed (PMID 27774770)
- sulforaphane inhibits the reaction [[sodium arsenite affects glutathione metabolic process] which results in decreased abundance of Glutathione], in Bronchi, Epithelial Cells, Cell Line, Transformed (PMID 27774770)
- tetramethylpyrazine inhibits the reaction [sodium arsenite affects glutathione metabolic process], in Kidney Tubules, Proximal, Epithelial Cells, Cell Line (PMID 24961358)
- Ascorbic Acid inhibits the reaction [[sodium arsenite results in increased negative regulation of transferase activity] which results in decreased glutathione transferase activity], in Bronchi, Epithelial Cells, Cell Line, Transformed (PMID 33388378)
- protocatechualdehyde inhibits the reaction [sodium arsenite results in increased glutathione transferase activity], in Erythrocytes (PMID 29732668)
- sodium arsenite results in increased glutathione transferase activity, in Erythrocytes (PMID 29732668)
- [sodium arsenite results in increased negative regulation of transferase activity] which results in decreased glutathione transferase activity, in Bronchi, Epithelial Cells, Cell Line, Transformed (PMID 33388378)
- TET1 protein inhibits the reaction [[sodium arsenite results in increased negative regulation of transferase activity] which results in decreased glutathione transferase activity], in Bronchi, Epithelial Cells, Cell Line, Transformed (PMID 33388378)
- TET2 protein inhibits the reaction [[sodium arsenite results in increased negative regulation of transferase activity] which results in decreased glutathione transferase activity], in Bronchi, Epithelial Cells, Cell Line, Transformed (PMID 33388378)
- [INS protein co-treated with sodium arsenite] affects glycogen metabolic process, in Fetus, Hepatocytes, Cell Line (PMID 33743404)
- [[INS protein co-treated with sodium arsenite] affects glycogen metabolic process] which results in decreased abundance of Glycogen, in Fetus, Hepatocytes, Cell Line (PMID 33743404)
- IRS1 protein affects the reaction [MIR191 mRNA affects the reaction [[[INS protein co-treated with sodium arsenite] affects glycogen metabolic process] which results in decreased abundance of Glycogen]], in Fetus, Hepatocytes, Cell Line (PMID 33743404)
- MIR191 mRNA affects the reaction [[[INS protein co-treated with sodium arsenite] affects glycogen metabolic process] which results in decreased abundance of Glycogen], in Fetus, Hepatocytes, Cell Line (PMID 33743404)
- 3-(4-methylphenylsulfonyl)-2-propenenitrile inhibits the reaction [sodium arsenite results in increased glycolytic process], in Liver, Epithelial Cells, Cell Line (PMID 27287256)
- [4,6-dimorpholino-N-(4-nitrophenyl)-1,3,5-triazin-2-amine co-treated with sodium arsenite] affects glycolytic process, in Ureter, Epithelial Cells, Cell Line, Transformed (PMID 38977090)
- HIF1A protein affects the reaction [sodium arsenite results in increased glycolytic process], in Liver, Epithelial Cells, Cell Line (PMID 27287256)
- HIF1A protein inhibits the reaction [MALAT1 mRNA affects the reaction [sodium arsenite results in increased glycolytic process]], in Liver, Epithelial Cells, Cell Line (PMID 27287256)
- MALAT1 mRNA affects the reaction [sodium arsenite results in increased glycolytic process], in Liver, Epithelial Cells, Cell Line (PMID 27287256)
- [roxadustat co-treated with sodium arsenite] affects glycolytic process, in Ureter, Epithelial Cells, Cell Line, Transformed (PMID 38977090)
- Sirolimus inhibits the reaction [sodium arsenite affects glycolytic process], in Ureter, Epithelial Cells, Cell Line, Transformed (PMID 38977090)
- sodium arsenite affects glycolytic process, in Ureter, Epithelial Cells, Cell Line, Transformed (PMID 38977090)
- sodium arsenite results in increased glycolytic process, in Liver, Epithelial Cells, Cell Line (PMID 27287256)
- TP53 protein inhibits the reaction [sodium arsenite results in increased glycolytic process], in Liver, Epithelial Cells, Cell Line (PMID 27287256)
- sodium arsenite results in increased GMP biosynthetic process, in Keratinocytes, Cell Line (PMID 29207610)
- sodium arsenite results in decreased guanine biosynthetic process, in Keratinocytes, Cell Line (PMID 29207610)
- sodium arsenite affects guanine metabolic process, in Hep G2 Cells (PMID 38734222)
- [sodium arsenite affects guanine metabolic process] which results in increased abundance of Guanine, in Hep G2 Cells (PMID 38734222)
- sodium arsenite results in decreased guanosine biosynthetic process, in Keratinocytes, Cell Line (PMID 29207610)
- sodium arsenite affects guanosine metabolic process, in Hep G2 Cells (PMID 38734222)
- [sodium arsenite affects guanosine metabolic process] which results in increased abundance of Guanosine Diphosphate Fucose, in Hep G2 Cells (PMID 38734222)
- [sodium arsenite affects guanosine metabolic process] which results in increased abundance of Guanosine Diphosphate Mannose, in Hep G2 Cells (PMID 38734222)
- [sodium arsenite affects guanosine metabolic process] which results in increased abundance of Guanosine Monophosphate, in Hep G2 Cells (PMID 38734222)
- protocatechualdehyde inhibits the reaction [sodium arsenite results in increased hemoglobin metabolic process], in Erythrocytes (PMID 29732668)
- sodium arsenite results in increased hemoglobin metabolic process, in Erythrocytes (PMID 29732668)
- MALAT1 mRNA affects the reaction [[[sodium arsenite results in increased abundance of arsenite] which results in increased paracrine signaling] which results in increased hepatic stellate cell activation], in Hepatocytes, Cell Line (PMID 31513886)
- [[sodium arsenite results in increased abundance of arsenite] which results in increased paracrine signaling] which results in increased hepatic stellate cell activation, in Hepatocytes, Cell Line (PMID 31513886)
- sodium arsenite results in increased hepatic stellate cell activation, in Hepatic Stellate Cells, Cell Line, Transformed (PMID 38477077)
- sodium arsenite affects heterocycle metabolic process, in Hep G2 Cells (PMID 38734222)
- [sodium arsenite affects heterocycle metabolic process] which results in decreased abundance of 3-pyridinaldehyde, in Hep G2 Cells (PMID 38734222)
- [sodium arsenite affects heterocycle metabolic process] which results in decreased abundance of 4-hydroxyquinoline, in Hep G2 Cells (PMID 38734222)
- [sodium arsenite affects heterocycle metabolic process] which results in decreased abundance of 6-methyladenine, in Hep G2 Cells (PMID 38734222)
- [sodium arsenite affects heterocycle metabolic process] which results in decreased abundance of Allantoin, in Hep G2 Cells (PMID 38734222)
- [sodium arsenite affects heterocycle metabolic process] which results in decreased abundance of carbendazim, in Hep G2 Cells (PMID 38734222)
- [sodium arsenite affects heterocycle metabolic process] which results in decreased abundance of cyanazine, in Hep G2 Cells (PMID 38734222)
- [sodium arsenite affects heterocycle metabolic process] which results in decreased abundance of Cycloheximide, in Hep G2 Cells (PMID 38734222)
- [sodium arsenite affects heterocycle metabolic process] which results in decreased abundance of Diethylcarbamazine, in Hep G2 Cells (PMID 38734222)
- [sodium arsenite affects heterocycle metabolic process] which results in decreased abundance of gulonolactone, in Hep G2 Cells (PMID 38734222)
- [sodium arsenite affects heterocycle metabolic process] which results in decreased abundance of Hydroxytryptophol, in Hep G2 Cells (PMID 38734222)
- [sodium arsenite affects heterocycle metabolic process] which results in decreased abundance of indole-3-acetonitrile, in Hep G2 Cells (PMID 38734222)
- [sodium arsenite affects heterocycle metabolic process] which results in decreased abundance of Pyridoxal, in Hep G2 Cells (PMID 38734222)
- [sodium arsenite affects heterocycle metabolic process] which results in decreased abundance of Pyridoxic Acid, in Hep G2 Cells (PMID 38734222)
- [sodium arsenite affects heterocycle metabolic process] which results in decreased abundance of Quinolinic Acid, in Hep G2 Cells (PMID 38734222)
- [sodium arsenite affects heterocycle metabolic process] which results in decreased abundance of Sulfasalazine, in Hep G2 Cells (PMID 38734222)
- [sodium arsenite affects heterocycle metabolic process] which results in increased abundance of 1-Deoxynojirimycin, in Hep G2 Cells (PMID 38734222)
- [sodium arsenite affects heterocycle metabolic process] which results in increased abundance of 1-Methyl-3-isobutylxanthine, in Hep G2 Cells (PMID 38734222)
- [sodium arsenite affects heterocycle metabolic process] which results in increased abundance of 2'-deoxycytidine diphosphate, in Hep G2 Cells (PMID 38734222)
- [sodium arsenite affects heterocycle metabolic process] which results in increased abundance of 3',4',7-trihydroxyisoflavone, in Hep G2 Cells (PMID 38734222)
- [sodium arsenite affects heterocycle metabolic process] which results in increased abundance of 3-methyladenine, in Hep G2 Cells (PMID 38734222)
- [sodium arsenite affects heterocycle metabolic process] which results in increased abundance of 4-hydroxycoumarin, in Hep G2 Cells (PMID 38734222)
- [sodium arsenite affects heterocycle metabolic process] which results in increased abundance of 7-hydroxycoumarin, in Hep G2 Cells (PMID 38734222)
- [sodium arsenite affects heterocycle metabolic process] which results in increased abundance of 7-hydroxyflavone, in Hep G2 Cells (PMID 38734222)
- [sodium arsenite affects heterocycle metabolic process] which results in increased abundance of Cefaclor, in Hep G2 Cells (PMID 38734222)
- [sodium arsenite affects heterocycle metabolic process] which results in increased abundance of Chlorpheniramine, in Hep G2 Cells (PMID 38734222)
- [sodium arsenite affects heterocycle metabolic process] which results in increased abundance of N-(2,4-dichloro-5-(4-(difluoromethyl)-4,5-dihydro-3-methyl-5-oxo-1H-1,2,4-triazol-1-yl)phenyl)methanesulfonamide, in Hep G2 Cells (PMID 38734222)
- [sodium arsenite affects heterocycle metabolic process] which results in increased abundance of nevadensin, in Hep G2 Cells (PMID 38734222)
- [sodium arsenite affects heterocycle metabolic process] which results in increased abundance of Nifurtimox, in Hep G2 Cells (PMID 38734222)
- [sodium arsenite affects heterocycle metabolic process] which results in increased abundance of picaridin, in Hep G2 Cells (PMID 38734222)
- [sodium arsenite affects heterocycle metabolic process] which results in increased abundance of picolinic acid, in Hep G2 Cells (PMID 38734222)
- [sodium arsenite affects heterocycle metabolic process] which results in increased abundance of pymetrozine, in Hep G2 Cells (PMID 38734222)
- [sodium arsenite affects heterocycle metabolic process] which results in increased abundance of quinaldic acid, in Hep G2 Cells (PMID 38734222)
- [sodium arsenite affects heterocycle metabolic process] which results in increased abundance of Warfarin, in Hep G2 Cells (PMID 38734222)
- [sodium arsenite affects heterocycle metabolic process] which results in increased abundance of xanthotoxol, in Hep G2 Cells (PMID 38734222)
- protocatechualdehyde inhibits the reaction [sodium arsenite results in decreased hexokinase activity], in Erythrocytes (PMID 29732668)
- protocatechualdehyde inhibits the reaction [[sodium arsenite results in decreased hexokinase activity] which results in increased negative regulation of glycolytic process], in Erythrocytes (PMID 29732668)
- sodium arsenite results in decreased hexokinase activity, in Erythrocytes (PMID 29732668)
- [sodium arsenite results in decreased hexokinase activity] which results in increased negative regulation of glycolytic process, in Erythrocytes (PMID 29732668)
- sodium arsenite results in increased hexokinase activity, in Ureter, Epithelial Cells, Cell Line, Transformed (PMID 38977090)
- sodium arsenite results in decreased histidine biosynthetic process, in Keratinocytes, Cell Line (PMID 29207610)
- sodium arsenite results in increased histone H3 acetylation, in Kidney, Cell Line (PMID 26008221)
- sodium arsenite results in decreased histone H3-K14 acetylation, in HeLa Cells (PMID 29350772)
- [sodium arsenite results in increased abundance of Arsenic] which results in decreased histone H3-K18 acetylation, in HaCaT Cells (PMID 32031413)
- sodium arsenite results in increased histone H3-K18 acetylation, in HEK293 Cells (PMID 27068294)
- trichostatin A inhibits the reaction [[sodium arsenite results in increased abundance of Arsenic] which results in decreased histone H3-K18 acetylation], in HaCaT Cells (PMID 32031413)
- sodium arsenite results in increased histone H3-K27 acetylation, in Bronchi, Epithelial Cells, Cell Line, Transformed (PMID 29175454)
- sodium arsenite results in decreased histone H3-K27 trimethylation, in Bronchi, Epithelial Cells, Cell Line, Transformed (PMID 29175454)
- sodium arsenite results in decreased histone H3-K36 trimethylation, in Liver, Cell Line (PMID 32844245)
- sodium arsenite results in decreased histone H3-K36 trimethylation, in Hepatocytes, Cells, Cultured (PMID 32844245)
- [sodium arsenite results in increased abundance of Reactive Oxygen Species] which results in decreased histone H3-K36 trimethylation, in HEK293 Cells (PMID 27068294)
- sodium arsenite results in increased histone H3-K4 dimethylation, in Hepatic Stellate Cells, Cell Line, Transformed (PMID 38477077)
- sodium arsenite results in increased histone H3K4me/H3K4me2/H3K4me3 demethylase activity, in Bronchi, Cell Line (PMID 29148585)
- sodium arsenite results in increased histone H3-K4 methylation, in Hepatic Stellate Cells, Cell Line, Transformed (PMID 38477077)
- sodium arsenite affects histone H3K4 methyltransferase activity, in Bronchi, Cell Line (PMID 29148585)
- sodium arsenite affects histone H3-K4 monomethylation, in Bronchi, Epithelial Cells, Cell Line, Transformed (PMID 29175454)
- sodium arsenite affects histone H3-K4 trimethylation, in Bronchi, Epithelial Cells, Cell Line, Transformed (PMID 29175454)
- sodium arsenite results in decreased histone H3-K4 trimethylation, in Bronchi, Cell Line (PMID 29148585)
- sodium arsenite results in decreased histone H3-K9 acetylation, in Bronchi, Epithelial Cells, Cell Line, Transformed (PMID 29175454)
- sodium arsenite results in decreased histone H3-K9 dimethylation, in Bronchi, Cell Line (PMID 29148585)
- [sodium arsenite results in increased abundance of Arsenic] inhibits the reaction [EHMT2 protein results in increased histone H3-K9 dimethylation], in HaCaT Cells (PMID 33378118)
- [[sodium arsenite results in increased abundance of Arsenic] which co-treated with Benzo(a)pyrene] results in increased histone H3-K9 dimethylation, in Bronchi, Epithelial Cells, Cell Line, Transformed (PMID 32062438)
- [[sodium arsenite results in increased abundance of Arsenic] which co-treated with BIX 01294] results in decreased histone H3-K9 dimethylation, in HaCaT Cells (PMID 33378118)
- [sodium arsenite results in increased abundance of Arsenic] which results in decreased histone H3-K9 dimethylation, in HaCaT Cells (PMID 33378118)
- [sodium arsenite results in increased abundance of Reactive Oxygen Species] which results in decreased histone H3-K9 dimethylation, in HEK293 Cells (PMID 27068294)
- sodium arsenite results in increased histone H3-K9 dimethylation, in Hepatocytes, Cell Line, Tumor (PMID 27217333)
- sodium arsenite results in increased histone H3-K9 dimethylation, in HeLa Cells (PMID 29350772)
- SUV39H1 protein affects the reaction [[[sodium arsenite results in increased abundance of Arsenic] which co-treated with Benzo(a)pyrene] results in increased histone H3-K9 dimethylation], in Bronchi, Epithelial Cells, Cell Line, Transformed (PMID 32062438)
- sodium arsenite results in increased histone H3-K9 trimethylation, in Hepatocytes, Cell Line, Tumor (PMID 27217333)
- sodium arsenite results in increased histone H3-K9 trimethylation, in HeLa Cells (PMID 29350772)
- KAT5 protein affects the reaction [sodium arsenite results in decreased histone H4-K16 acetylation], in HEK293 Cells (PMID 28837777)
- sodium arsenite results in decreased histone H4-K16 acetylation, in HEK293 Cells (PMID 28837777)
- sodium arsenite results in increased histone H4-K20 trimethylation, in Liver, Cell Line (PMID 32844245)
- Calcitriol inhibits the reaction [[sodium arsenite results in increased abundance of Arsenic] which results in increased homotypic cell-cell adhesion], in HaCaT Cells (PMID 36504884)
- [sodium arsenite results in increased abundance of Arsenic] which results in increased homotypic cell-cell adhesion, in HaCaT Cells (PMID 36504884)
- RTKI cpd inhibits the reaction [[sodium arsenite affects hyaluronan metabolic process] which results in increased secretion of Hyaluronic Acid], in Hepatic Stellate Cells, Cell Line, Transformed (PMID 35850069)
- sodium arsenite affects hyaluronan metabolic process, in Hepatic Stellate Cells, Cell Line, Transformed (PMID 35850069)
- [sodium arsenite affects hyaluronan metabolic process] which results in increased secretion of Hyaluronic Acid, in Hepatic Stellate Cells, Cell Line, Transformed (PMID 35850069)
- sodium arsenite affects hydrocarbon metabolic process, in Hep G2 Cells (PMID 38734222)
- [sodium arsenite affects hydrocarbon metabolic process] which results in decreased abundance of 4-epianhydrotetracycline, in Hep G2 Cells (PMID 38734222)
- [sodium arsenite affects hydrocarbon metabolic process] which results in decreased abundance of daunomycinone, in Hep G2 Cells (PMID 38734222)
